Data on one enzyme class from the literature (BRENDA) (part 8 of 12)
Reaction: acetyl-CoA + a malonyl-[acyl-carrier protein] = an acetoacetyl-[acyl-carrier protein] + CoA + CO2

Function:
- FabH has a catalytic triad of Cys112/His244/Asn274; Streptococcus pneumoniae, Staphylococcus aureus, Mycobacterium tuberculosis, Pseudomonas aeruginosa, Bacillus subtilis, Haemophilus influenzae [Wang 2013]
- active site and substrate binding, ligand binding, molecular dynamics simulations and binding site mapping, detailed overview; Streptococcus gordonii [Shamim 2015]
- enzyme structure and active site architecture, comparison with FabF, EC 2.3.1.179. Possible substrate and inhibitor interactions of Yersinia pestis FabH, Arg151 of YpFabH clashes with the adenine ring of CoA; Yersinia pestis [Nanson 2015]
- molecular dynamics simulations to characterize the conformational space accessible to enzyme homologues under native conditions, using the FabH crystal structure PDB ID 1MZS, with a bound indole analogue inhibitor, to start. Analysis of protein-ligand interactions in the ecFabH co-crystal structure; Escherichia coli [Mittal 2015]
- molecular dynamics simulations to characterize the conformational space accessible to enzyme homologues under native conditions, using the FabH crystal structure PDB ID 3IL5 to start. Analysis of protein-ligand interactions in the efFabH co-crystal structure; Enterococcus faecalis [Mittal 2015]
- three-dimensional structure analysis, homology modeling and docking studies of beta-ketoacyl-ACP synthase III, FabH, enzyme involved in type II fatty acid biosynthesis of Chlorella variabilis, protein-protein docking and molecular dynamics simulation protocols. The FabH-ACP complex has the lowest docking energy score and shows the binding of ACP to the electropositive FabH surface with strong hydrogen bond interactions. The substrate-complexed FabH adopts a more stable conformation than the free enzyme. The FabH structure retains its stability throughout the simulation although noticeable displacements are observed in the loop regions. Molecular simulation studies suggest the importance of crucial hydrogen bonding of the conserved Arg91 of FabH with Glu53 and Asp56 of ACP for exhibiting high affinity between the enzyme and substrate; Chlorella variabilis [Misra 2013]
- evolution (FabH is prevalent and necessary in a large number of clinical pathogens, such as Gram-positive and -negative bacteria, anaerobic bacteria, mycobacteria, chlamydia, and protozoa); Streptococcus pneumoniae, Staphylococcus aureus, Mycobacterium tuberculosis, Escherichia coli, Pseudomonas aeruginosa, Bacillus subtilis, Haemophilus influenzae [Wang 2013]
- evolution (enzymes FabH from Gram-positive and Gram-negative bacteria are known to have distinct preferences for acyl-CoA primers. This is functionally important, as the substrate specificity of the enzyme governs the fatty acid profile of the organism. FabH from Escherichia coli and other Gram-negative organisms are selective for acetyl-CoA and produce straight-chain fatty acids, while the FabH enzymes of Gram-positive bacteria such as bacilli prefer branched-chain primers and produce branched-chain fatty acids); Escherichia coli, Enterococcus faecalis [Mittal 2015]
- metabolism (FabB, FabF, and FabH are the condensing enzymes in te fatty acid synthesis system FAS II that play an important role in the initiation and elongation of fatty acid chains. FabB and FabF use acyl-ACPs as primers, while FabH uses acetyl-CoA as an acyl donor, which makes it unique among the FAS II condensing enymes); Escherichia coli [Ramamoorthy 2013]
- metabolism (FabH catalyzes the first condensation of acetyl-CoA with malonyl-ACP to form beta-ketobutyryl-ACP and CO2, initiating the cycle of fatty acid elongation, FASII pathway, detailed overview); Streptococcus pneumoniae, Staphylococcus aureus, Mycobacterium tuberculosis, Escherichia coli, Pseudomonas aeruginosa, Bacillus subtilis, Haemophilus influenzae [Wang 2013]
- metabolism (KASIII is involved in the biosynthesis of short-chain-length/medium-chain-length polyhydroxyalkanoate, pathway overview); Arabidopsis thaliana [Matsumoto 2009]
- metabolism (beta-ketoacyl-acyl carrier protein synthase III, FabH, carries out first the first condensation reaction in fatty acid biosynthesis, which determines the type of fatty acid produced in bacteria); Listeria monocytogenes [Singh 2009]
- metabolism (catalytic model, a structurally disordered apo-ecFabH dimer orders on binding either the first substrate, acetyl-CoA, or the inhibitor MeSSCoA, and is restored to a disordered state on binding of malonyl-ACP); Escherichia coli [Alhamadsheh 2007c]
- metabolism (enzyme FabH catalyzes the initiation reaction of fatty acid biosynthesis); Escherichia coli [Li 2014]
- metabolism (enzyme overexpression increases pinocembrin production in recombinant Escherichia coli); Escherichia coli [Cao 2016]
- metabolism (isoforms FabH1 and FabH2 have major roles in straight-chain fatty acid and branched-chain fatty acid biosynthesis, respectively); Shewanella oneidensis [Meng 2018]
- metabolism (the LstAB protein plays a role in the biosynthesis of lipstatin); Streptomyces toxytricini [Zhang 2019]
- metabolism (the beta-ketoacyl-acyl carrier protein (ACP) synthases, FabB, FabF, and FabH, catalyse the Claisen condensation of fatty acyl-thioesters and malonyl-ACP to form a 3-oxoacyl-ACP intermediate elongated by two carbon atoms. The initial cycle of elongation is catalysed by FabH, involving condensation of malonyl-ACP and acetyl-CoA, while subsequent cycles of elongation are performed by FabB or FabF); Yersinia pestis [Nanson 2015]
- metabolism (the enzyme is involved in pactamycin biosynthesis); Streptomyces pactum [Abugrain 2017]
- metabolism (the enzyme is involved in the biosynthesis of 2,5-dialkylresorcinol); Pseudomonas chlororaphis subsp. aurantiaca [Nofiani 2019]
- metabolism (the enzyme is involved in the biosynthesis of A33853); Streptomyces sp. NRRL 12068 [Nofiani 2019]
- metabolism (the enzyme is involved in the biosynthesis of FK506); Streptomyces sp. KCTC 11604BP [Nofiani 2019]
- metabolism (the enzyme is involved in the biosynthesis of RK-682); Streptomyces sp. 88-682 [Nofiani 2019]
- metabolism (the enzyme is involved in the biosynthesis of abyssomicin); Micromonospora maris [Nofiani 2019]
- metabolism (the enzyme is involved in the biosynthesis of aclacinomycin); Streptomyces galilaeus [Nofiani 2019]
- metabolism (the enzyme is involved in the biosynthesis of alkylquinolone); Pseudomonas aeruginosa [Nofiani 2019]
- metabolism (the enzyme is involved in the biosynthesis of alnumycin); Streptomyces sp. CM020 [Nofiani 2019]
- metabolism (the enzyme is involved in the biosynthesis of asukamycin); Streptomyces nodosus subsp. asukaensis [Nofiani 2019]
- metabolism (the enzyme is involved in the biosynthesis of avilamycin); Streptomyces viridochromogenes [Nofiani 2019]
- metabolism (the enzyme is involved in the biosynthesis of benastatin); Streptomyces sp. A2991200 [Nofiani 2019]
- metabolism (the enzyme is involved in the biosynthesis of calicheamicin); Micromonospora echinospora [Nofiani 2019]
- metabolism (the enzyme is involved in the biosynthesis of cervimycin); Streptomyces tendae [Nofiani 2019]
- metabolism (the enzyme is involved in the biosynthesis of chlorothricin); Streptomyces antibioticus [Nofiani 2019]
- metabolism (the enzyme is involved in the biosynthesis of corallopyronin); Corallococcus coralloides [Nofiani 2019]
- metabolism (the enzyme is involved in the biosynthesis of daunorubicin); Streptomyces peucetius [Nofiani 2019]
- metabolism (the enzyme is involved in the biosynthesis of esmeraldin); Streptomyces antibioticus [Nofiani 2019]
- metabolism (the enzyme is involved in the biosynthesis of evernimicin); Micromonospora carbonacea [Nofiani 2019]
- metabolism (the enzyme is involved in the biosynthesis of fredericamycin); Streptomyces griseus [Nofiani 2019]
- metabolism (the enzyme is involved in the biosynthesis of frenolicin); Streptomyces roseofulvus [Nofiani 2019]
- metabolism (the enzyme is involved in the biosynthesis of hedamycin); Streptomyces griseoruber [Nofiani 2019]
- metabolism (the enzyme is involved in the biosynthesis of kijanimicin); Actinomadura kijaniata [Nofiani 2019]
- metabolism (the enzyme is involved in the biosynthesis of lipstatin); Streptomyces toxytricini [Nofiani 2019]
- metabolism (the enzyme is involved in the biosynthesis of mevalonate/terpenoid); Streptomyces sp. CL190 [Nofiani 2019]
- metabolism (the enzyme is involved in the biosynthesis of myxopyronin); Myxococcus fulvus [Nofiani 2019]
- metabolism (the enzyme is involved in the biosynthesis of neocarazostatin); Streptomyces sp. MA347 [Nofiani 2019]
- metabolism (the enzyme is involved in the biosynthesis of pactamycin); Streptomyces pactum [Nofiani 2019]
- metabolism (the enzyme is involved in the biosynthesis of photopyrone); Pseudomonas putida [Nofiani 2019]
- metabolism (the enzyme is involved in the biosynthesis of reveromycin); Streptomyces sp. SN-593 [Nofiani 2019]
- metabolism (the enzyme is involved in the biosynthesis of salinomycin); Streptomyces albus [Nofiani 2019]
- metabolism (the enzyme is involved in the biosynthesis of tetracycline SF2575n); Streptomyces sp. SF2575 [Nofiani 2019]
- metabolism (the enzyme is involved in the biosynthesis of tetronomycin); Streptomyces sp. NRRL 11266 [Nofiani 2019]
- metabolism (the enzyme is involved in the biosynthesis of tiacumicin); Dactylosporangium aurantiacum subsp. hamdenensis, Actinoplanes deccanensis [Nofiani 2019]
- metabolism (the enzyme is involved in the biosynthesis of trehangelin); Polymorphospora rubra [Nofiani 2019]
- metabolism (the enzyme is involved in the biosynthesis of undecylprodiginine); Streptomyces coelicolor [Nofiani 2019]
- metabolism (the initiation ketosynthase FabH is the sole rate-limiting enzyme of the fatty acid synthesis of Synechococcus sp. PCC 700. Reconstitution of the fatty acid synthase system, FAS. FabH ketosynthase initiates product synthesis by condensing malonyl-ACP with acetyl-CoA to form acetoacetyl-ACP); Synechococcus sp. [Kuo 2014]
- physiological function (FabH initiates elongation in fatty acid synthesis FAS-II, type II fatty acid biosynthesis pathway overview); Francisella tularensis subsp. holarctica [Wen 2009]
- physiological function (FabH is an important enzyme in the elongation steps of fatty-acid biosynthesis); Xanthomonas oryzae pv. oryzae [Huynh 2009]
- physiological function (FabH is central to the initiation of fatty acid biosynthesis); Escherichia coli [BRENDA reference 702601]
- physiological function (FabH links FAS-I and FAS-II catalyzing the condensation of FAS-I-derived acyl-CoAs with malonyl-ACP. FabH represents a potential regulatory key point of the mycolic acid pathway); Mycobacterium tuberculosis [Veyron-Churlet 2009]
- physiological function (KAS III is a condensing enzyme that initiates fatty acid biosynthesis); Escherichia coli K-12 [Lee 2009a]
- physiological function (beta-ketoacyl-ACP-synthase III is a key condensing enzyme in the type II fatty acid synthesis system. The pathway in bacteria is essential for growth and survival); Escherichia coli [Ramamoorthy 2013]
- physiological function (beta-ketoacyl-acyl carrier protein synthase III (FabH) is an essential enzyme in the FASII pathway, which catalyzes the first step in the pathway, the condensation of acyl-CoA primers with malonyl-ACP); Escherichia coli, Enterococcus faecalis [Mittal 2015]
- physiological function (beta-ketoacyl-acyl carrier protein synthase is a condensing enzyme catalyzing the initial elongation step of type II fatty acid biosynthetic process and acyl carrier protein (ACP) facilitates the shuttling of the fatty acyl intermediates to the active site of the respective enzymes in the pathway); Chlorella variabilis [Misra 2013]
- physiological function (enzyme FabH also plays a key regulatory role through a long-chain acyl-ACP in the rate of new chain initiation of the entire synthetic pathway); Streptococcus pneumoniae, Staphylococcus aureus, Mycobacterium tuberculosis, Escherichia coli, Pseudomonas aeruginosa, Bacillus subtilis, Haemophilus influenzae [Wang 2013]
- physiological function (the enzyme plays an important role in fatty acid synthesis initiation in Plasmodium falciparum, overview); Plasmodium falciparum [Lee 2009c]

Expression:
- up-regulated (isoform FabH2 is cold-inducible and shows about 2fold increase of expression after cold-shock (8°C) treatment); Shewanella oneidensis [Meng 2018]

Localisation:
- chloroplast; Arabidopsis thaliana [Matsumoto 2009]
- plastid; Helianthus annuus [Gonzalez-Mellado 2010]

Source tissue:
- development-specific expression of isozymes; Perilla frutescens [Hwang 2000]
- quantitatiev RT-PCR expression analysis of isozymes KAS III-1 and KAS III-2; Cuphea hookeriana [Dehesh 2001]
- embryo; Cuphea wrightii, Brassica napus [Abbadi 2000a, Dehesh 2001]
- flower (constitutive expression of isozymes KAS III-1 and KAS III-2); Cuphea hookeriana [Dehesh 2001]
- leaf; Spinacia oleracea, Nicotiana tabacum, Pisum sativum, Arabidopsis thaliana [Clough 1992, Dehesh 2001, Jones 2003, Matsumoto 2009]
- leaf (constitutive expression of isozymes KAS III-1 and KAS III-2); Cuphea hookeriana [Dehesh 2001]
- root (JcKAS III is expressed in all tissues examined with highest expression in roots); Jatropha curcas [Li 2008]
- root (constitutive expression of isozymes KAS III-1 and KAS III-2); Cuphea hookeriana [Dehesh 2001]
- seed; Brassica napus, Cuphea lanceolata, Helianthus annuus [Dehesh 2001, Brueck 1996, Gonzalez-Mellado 2010]
- seed (developing, constitutive expression of isozymes KAS III-1 and KAS III-2); Cuphea hookeriana [Dehesh 2001]
- seed (equal expression of isozyme KAS3a in early stages of development and during maturation); Perilla frutescens [Hwang 2000]
- seed (equal expression of the isozyme in early stages of development and during maturation); Perilla frutescens [Hwang 2000]
- seed (expression of JcKAS III increases as seeds develops); Jatropha curcas [Li 2008]

Post-translational modification:
- no modification (strain MRSA, N315, and strain VRSA, Mu 50); Staphylococcus aureus [He 2002]
- phosphoprotein (FabH is efficiently phosphorylated in vitro exclusively on Thr45 by several mycobacterial Ser/Thr protein kinases, particularly by PknF and PknA, as well as in vivo in mycobacteria, mass spectrometric analysis, overview. Mapping of the Thr45 phosphorylation site on the FabH crystal structure); Mycobacterium tuberculosis [Veyron-Churlet 2009]

Variants:
- analysis of fatty acid composition and acyl-ACP content of transgenic plants expressing the two isozymes of Cuphea glaucescens, the transgenic plants show altered fatty acid levels with accumulation of palmitate; Cuphea hookeriana [Dehesh 2001]
- coexpression of the KASIII mutant F87T enzyme from Escherichia coli in Arabidopsis thaliana plastids together with Ser325Thr/Gln481Lys mutated polyhydroxyalkanoate synthase from Pseudomonas sp. 61-3, along with the beta-ketothiolase PhaA and acetoacetyl-CoA reductase PhaB from Ralstonia eutropha for successful production of short-chain-length/medium-chain-length polyhydroxyalkanoates in the transgenic plant plastids, expression of the engineered Escherichia coli fabH gene in the plastid leads to an increase in the amount of the SCL monomer, 3-hydroxybutyrate, incorporated into polyhydroxyalkanoates, and contributes to supply of medium-chain-length monomers for polyhydroxyalkanoate production, overview; Arabidopsis thaliana [Matsumoto 2009]
- construction of an enzyme-deficient null mutant strain CL112 by in-frame deletion of FabH active site region, the mutant strain requires unsaturated, but not saturated, long-chain fatty acids for growth, and retains about 10% of wild-type acetate incorporation and fatty acid synthesis activity leading to synthesis of branched-chain fatty acids, analysis of fatty acid content of the mutant strain, overview; Lactococcus lactis ssp. lactis [Lai 2003]
- construction of an enzyme-deficient null mutant strain in which the gene encoding the enzyme from Salmonella enterica serovar typhimurium is inserted as a single copy or in two copies, removal of one of the two copies reduces enzyme activity, removal of the single copy of the gene leads to cell death revealing that the enzyme is absolutely essential for viability, overview; Escherichia coli [Lai 2003]
- construction of transgenic Brassica napus plants overexpressing the Escherichia coli enzyme in seeds, expression analysis during seed adevelopment; Escherichia coli [Verwoert 1995]
- mutagenic replacement of the chromosomal endogenous enzyme by a plasmid-encoded Escherichia coli enzyme leads to a highly altered fatty acid profile in Streptomyces coelicolor, while plasmid-encoded expression of the Streptomyces glaucescens enzyme alters the fatty acid profile only slightly, overview; Streptomyces coelicolor [Li 2005]
- the Synechococcus FabH is used for replacement of its counterpart in the reconstituted Escherichia coli fatty acid synthase system, the resulting complex is strongly limited in FabH activity. The introduction of the Escherichia coli FabH enzyme into the Synechococcus fatty acid synthase system virtually eliminates its dependence on the FabH subunit; Synechococcus sp. [Kuo 2014]
- transfection with Cuphea glaucescens isozymes KAS III-1 and KAS III-2 leads to altered fatty acid levels with accumulation of palmitate; Brassica napus [Dehesh 2001]
- transfections with Cuphea glaucescens isozymes KAS III-1 and KAS III-2 or the spinach enzyme lead to altered fatty acid levels with accumulation of palmitate; Nicotiana tabacum [Dehesh 2001]
- A294S (site-directed mutagenesis, the mutant enzyme shows reduced activity and reduced sensitivity to decanoyl-ACP inhibition compared to the wild-type); Cuphea wrightii [Abbadi 2000b]
- A295P (site-directed mutagenesis, the mutant enzyme shows reduced activity and reduced sensitivity to decanoyl-ACP inhibition compared to the wild-type); Cuphea wrightii [Abbadi 2000b]
- C111A (site-directed mutagenesis, the mutant enzyme loses all condensing activity); Cuphea wrightii [Abbadi 2000a]
- C111S (site-directed mutagenesis, the mutant enzyme loses all condensing activity, but is still able to bind acetyl-CoA and malonyl-ACP and to decarboxylate the latter to acetyl-ACP); Cuphea wrightii [Abbadi 2000a]
- C111S/H261A (site-directed mutagenesis, the mutant enzyme loses all condensing activity); Cuphea wrightii [Abbadi 2000a]
- C111S/H261R (site-directed mutagenesis, the mutant enzyme loses all condensing activity, but is still able to bind acetyl-CoA and malonyl-ACP and to decarboxylate the latter to acetyl-ACP); Cuphea wrightii [Abbadi 2000a]
- C112S (site-directed mutagenesis, the mutant enzyme shows abolished condensation and transacylation activities, but 4fold increased decarboxylation activity compared to the wild-type enzyme); Escherichia coli [Davies 2000]
- C122A (site-directed mutagenesis, the mutant enzyme expressed in Streptomyces glaucescens generates 75% more straight-chain fatty acids than the wild-type enzyme, plasmid-based expression does not affect Escherichia coli strain TG-2, the mutation causes uncoupling of condensation and decarboxylation reactions); Streptomyces glaucescens [Smirnova 2001]
- C122A (site-directed mutagenesis, the mutant shows 0.25% of wild-type enzyme condensation activity, and 2.4% of wild-type malonyl-ACP decarboxylation activity); Mycobacterium tuberculosis [Brown 2005]
- C122Q (site-directed mutagenesis, the mutant enzyme expressed in Streptomyces glaucescens generates 500% more straight-chain fatty acids than the wild-type enzyme, plasmid-based expression does not affect Escherichia coli strain TG-2, the mutation causes uncoupling of condensation and decarboxylation reactions); Streptomyces glaucescens [Smirnova 2001]
- C122S (site-directed mutagenesis, the mutant enzyme expressed in Streptomyces glaucescens generates 100% more straight-chain fatty acids than the wild-type enzyme, plasmid-based expression does not affect Escherichia coli strain TG-2, the mutation causes uncoupling of condensation and decarboxylation reactions); Streptomyces glaucescens [Smirnova 2001]
- E103A (the mutant of subunit LstA retains condensation activity); Streptomyces toxytricini [Zhang 2019]
- E154A (the mutant of subunit LstA retains condensation activity); Streptomyces toxytricini [Zhang 2019]
- E60A (inactive); Streptomyces toxytricini [Zhang 2019]
- F56W (the mutation does not show a drastic change in reactivity towards octanoyl-CoA even though the band of the variant is reduced approximately by 40% compared to the wild type); Acinetobacter baumannii [Lee 2018]
- F87A (site-directed mutagenesis, coexpression of the mutant enzyme with the phaC gene from Aeromonas caviae in a recombinant strain confers the ability to synthesize polyhydroxyalkanoates, coexpression of the mutant with gene phaC1 from Pseudomonas sp. strain 61-3 in Escherichia coli confers the ability to synthesize polyhydroxyalkanoates, overview); Escherichia coli [Nomura 2004]
- F87C (binding pocket mutation); Escherichia coli [Mueller 2012]
- F87C (site-directed mutagenesis, coexpression of the mutant enzyme with the phaC gene from Aeromonas caviae in a recombinant strain confers the ability to synthesize polyhydroxyalkanoates, coexpression of the mutant with gene phaC1 from Pseudomonas sp. strain 61-3 in Escherichia coli confers the ability to synthesize polyhydroxyalkanoates, overview); Escherichia coli [Nomura 2004]
- F87C/H244A (H244 plays a key role in stabilizing the oxyanion generated in the condensation reaction through hydrogen bonding); Escherichia coli [Mueller 2012]
- F87D (site-directed mutagenesis, coexpression of the mutant enzyme with the phaC gene from Aeromonas caviae in a recombinant strain does not confer the ability to synthesize polyhydroxyalkanoates, coexpression of the mutant with gene phaC1 from Pseudomonas sp. strain 61-3 in Escherichia coli does not confer the ability to synthesize polyhydroxyalkanoates, overview); Escherichia coli [Nomura 2004]
- F87E (site-directed mutagenesis, coexpression of the mutant enzyme with the phaC gene from Aeromonas caviae in a recombinant strain does not confer the ability to synthesize polyhydroxyalkanoates, coexpression of the mutant with gene phaC1 from Pseudomonas sp. strain 61-3 in Escherichia coli does not confer the ability to synthesize polyhydroxyalkanoates, overview); Escherichia coli [Nomura 2004]
- F87G (site-directed mutagenesis, coexpression of the mutant enzyme with the phaC gene from Aeromonas caviae in a recombinant strain does not confer the ability to synthesize polyhydroxyalkanoates, coexpression of the mutant with gene phaC1 from Pseudomonas sp. strain 61-3 in Escherichia coli does not confer the ability to synthesize polyhydroxyalkanoates, overview); Escherichia coli [Nomura 2004]
- F87H (site-directed mutagenesis, coexpression of the mutant enzyme with the phaC gene from Aeromonas caviae in a recombinant strain does not confer the ability to synthesize polyhydroxyalkanoates, coexpression of the mutant with gene phaC1 from Pseudomonas sp. strain 61-3 in Escherichia coli does not confer the ability to synthesize polyhydroxyalkanoates, overview); Escherichia coli [Nomura 2004]
- F87I (site-directed mutagenesis, coexpression of the mutant enzyme with the phaC gene from Aeromonas caviae in a recombinant strain confers the ability to synthesize polyhydroxyalkanoates, coexpression of the mutant with gene phaC1 from Pseudomonas sp. strain 61-3 in Escherichia coli confers the ability to synthesize polyhydroxyalkanoates, overview); Escherichia coli [Nomura 2004]
- F87I/H244A (H244 plays a key role in stabilizing the oxyanion generated in the condensation reaction through hydrogen bonding); Escherichia coli [Mueller 2012]
- F87K (site-directed mutagenesis, coexpression of the mutant enzyme with the phaC gene from Aeromonas caviae in a recombinant strain does not confer the ability to synthesize polyhydroxyalkanoates, coexpression of the mutant with gene phaC1 from Pseudomonas sp. strain 61-3 in Escherichia coli does not confer the ability to synthesize polyhydroxyalkanoates, overview); Escherichia coli [Nomura 2004]
- F87L (site-directed mutagenesis, coexpression of the mutant enzyme with the phaC gene from Aeromonas caviae in a recombinant strain confers the ability to synthesize polyhydroxyalkanoates, coexpression of the mutant with gene phaC1 from Pseudomonas sp. strain 61-3 in Escherichia coli confers the ability to synthesize polyhydroxyalkanoates, overview); Escherichia coli [Nomura 2004]
- F87M (site-directed mutagenesis, coexpression of the mutant enzyme with the phaC gene from Aeromonas caviae in a recombinant strain confers the ability to synthesize polyhydroxyalkanoates, coexpression of the mutant with gene phaC1 from Pseudomonas sp. strain 61-3 in Escherichia coli confers the ability to synthesize polyhydroxyalkanoates, overview); Escherichia coli [Nomura 2004]
- F87N (site-directed mutagenesis, coexpression of the mutant enzyme with the phaC gene from Aeromonas caviae in a recombinant strain does not confer the ability to synthesize polyhydroxyalkanoates, coexpression of the mutant with gene phaC1 from Pseudomonas sp. strain 61-3 in Escherichia coli does not confer the ability to synthesize polyhydroxyalkanoates, overview); Escherichia coli [Nomura 2004]
- F87P (site-directed mutagenesis, coexpression of the mutant enzyme with the phaC gene from Aeromonas caviae in a recombinant strain does not confer the ability to synthesize polyhydroxyalkanoates, coexpression of the mutant with gene phaC1 from Pseudomonas sp. strain 61-3 in Escherichia coli does not confer the ability to synthesize polyhydroxyalkanoates, overview); Escherichia coli [Nomura 2004]
- F87Q (site-directed mutagenesis, coexpression of the mutant enzyme with the phaC gene from Aeromonas caviae in a recombinant strain confers the ability to synthesize polyhydroxyalkanoates, coexpression of the mutant with gene phaC1 from Pseudomonas sp. strain 61-3 in Escherichia coli does not confer the ability to synthesize polyhydroxyalkanoates, overview); Escherichia coli [Nomura 2004]
- F87R (site-directed mutagenesis, coexpression of the mutant enzyme with the phaC gene from Aeromonas caviae in a recombinant strain does not confer the ability to synthesize polyhydroxyalkanoates, coexpression of the mutant with gene phaC1 from Pseudomonas sp. strain 61-3 in Escherichia coli does not confer the ability to synthesize polyhydroxyalkanoates, overview); Escherichia coli [Nomura 2004]
- F87S (binding pocket mutation); Escherichia coli [Mueller 2012]
- F87S (site-directed mutagenesis, coexpression of the mutant enzyme with the phaC gene from Aeromonas caviae in a recombinant strain confers the ability to synthesize polyhydroxyalkanoates, coexpression of the mutant with gene phaC1 from Pseudomonas sp. strain 61-3 in Escherichia coli confers the ability to synthesize polyhydroxyalkanoates, overview); Escherichia coli [Nomura 2004]
- F87S/N274A (N274 plays a key role in stabilizing the oxyanion generated in the condensation reaction through hydrogen bonding); Escherichia coli [Mueller 2012]
- F87T (binding pocket mutation); Escherichia coli [Mueller 2012]

Enzyme: EC 2.3.1.180: beta-ketoacyl-[acyl-carrier-protein] synthase III.

References:
[Clough 1992] Clough, R.; Matthis, A.L.; Barnum, S.R.; Jaworski, J.G. Purification and characterization of 3-ketoacyl-acyl carrier protein synthase III from spinach. A condensing enzyme utilizing acetyl-coenzyme A to initiate fatty acid synthesis (1992), J. Biol. Chem., 267, 20992-20998.
[Verwoert 1995] Verwoert, I.I.G.S.; van der Linden, K.H.; Walsh, M.C.; Nijkamp, H.J.J.; Stuitje, A.R. Modification of Brassica napus seed oil by expression of the Escherichia coli fabH gene, encoding 3-ketoacyl-acyl carrier protein synthase III (1995), Plant Mol. Biol., 27, 875-886.
[Smirnova 2001] Smirnova, N.; Reynolds, K.A. Engineered fatty acid biosynthesis in Streptomyces by altered catalytic function of beta-ketoacyl-acyl carrier protein synthase III (2001), J. Bacteriol., 183, 2335-2342.
[He 2002] He, X.; Reynolds, K.A. Purification, characterization, and identification of novel inhibitors of the beta-ketoacyl-acyl carrier protein synthase III (FabH) from Staphylococcus aureus (2002), Antimicrob. Agents Chemother., 46, 1310-1318.
[Lai 2003] Lai, C.Y.; Cronan, J.E. beta-Ketoacyl-acyl carrier protein synthase III (FabH) is essential for bacterial fatty acid synthesis (2003), J. Biol. Chem., 278, 51494-51503.
[Brown 2005] Brown, A.K.; Sridharan, S.; Kremer, L.; Lindenberg, S.; Dover, L.G.; Sacchettini, J.C.; Besra, G.S. Probing the mechanism of the Mycobacterium tuberculosis beta-ketoacyl-ACP synthase III mtFabH: Factors influencing catalysis and substrate specificity (2005), J. Biol. Chem., 280, 32539-32547.
[Nomura 2004] Nomura, C.T.; Taguchi, K.; Taguchi, S.; Doi, Y. Coexpression of genetically engineered 3-ketoacyl-ACP synthase III (fabH) and polyhydroxyalkanoate synthase (phaC) genes leads to short-chain-length-medium-chain-length polyhydroxyalkanoate copolymer production from glucose in Escherichia coli JM109 (2004), Appl. Environ. Microbiol., 70, 999-1007.
[Abbadi 2000a] Abbadi, A.; Brummel, M.; Schutt, B.S.; Slabaugh, M.B.; Schuch, R.; Spener, F. Reaction mechanism of recombinant 3-oxoacyl-(acyl-carrier-protein) synthase III from Cuphea wrightii embryo, a fatty acid synthase type II condensing enzyme (2000), Biochem. J., 345, 153-160.
[Li 2005] Li, Y.; Florova, G.; Reynolds, K.A. Alteration of the fatty acid profile of Streptomyces coelicolor by replacement of the initiation enzyme 3-ketoacyl acyl carrier protein synthase III (FabH) (2005), J. Bacteriol., 187, 3795-3799.
[Hwang 2000] Hwang, S.K.; Hwang, Y.S. Molecular cloning and functional expression of Perilla frutescens 3-ketoacyl-(acyl carrier protein) synthase III (2000), Mol. Cells, 10, 375-381.
[Abbadi 2000b] Abbadi, A.; Brummel, M.; Spener, F. Knockout of the regulatory site of 3-ketoacyl-ACP synthase III enhances short- and medium-chain acyl-ACP synthesis (2000), Plant J., 24, 1-9.
[Dehesh 2001] Dehesh, K.; Tai, H.; Edwards, P.; Byrne, J.; Jaworski, J.G. Overexpression of 3-ketoacyl-acyl-carrier protein synthase IIIs in plants reduces the rate of lipid synthesis (2001), Plant Physiol., 125, 1103-1114.
[Brueck 1996] Brueck, F.M.; Brummel, M.; Schuch, R.; Spener, F. In-vitro evidence for feed-back regulation of beta-ketoacyl-acyl carrier protein synthase III in medium-chain fatty acid biosynthesis (1996), Planta, 198, 271-278.
[Jones 2003] Jones, A.L.; Gane, A.M.; Herbert, D.; Willey, D.L.; Rutter, A.J.; Kille, P.; Dancer, J.E.; Harwood, J.L. beta-Ketoacyl-acyl carrier protein synthase III from pea (Pisum sativum L.): properties, inhibition by a novel thiolactomycin analogue and isolation of a cDNA clone encoding the enzyme (2003), Planta, 216, 752-761.
[Davies 2000] Davies, C.; Heath, R.J.; White, S.W.; Rock, C.O. The 1.8 A crystal structure and active-site architecture of beta-ketoacyl-acyl carrier protein synthase III (FabH) from Escherichia coli (2000), Structure, 8, 185-195.
[Li 2008] Li, J.; Li, M.; Wu, P.; Tian, C.; Jiang, H.; Wu, G. Molecular cloning and expression analysis of a gene encoding a putative beta-ketoacyl-acyl carrier protein (ACP) synthase III (KAS III) from Jatropha curcas (2008), Tree Physiol., 28, 921-927.
[Huynh 2009] Huynh, K.H.; Natarajan, S.; Song, N.H.; Ngo, P.T.; Ahn, Y.J.; Kim, J.G.; Lee, B.M.; Eo, Y.D.; Kang, L.W. Cloning, expression, crystallization and preliminary X-ray crystallographic analysis of beta-ketoacyl-ACP synthase III (FabH) from Xanthomonas oryzae pv. oryzae (2009), Acta Crystallogr. Sect. F, 65, 460-462.
[Matsumoto 2009] Matsumoto, K.; Murata, T.; Nagao, R.; Nomura, C.T.; Arai, S.; Arai, Y.; Takase, K.; Nakashita, H.; Taguchi, S.; Shimada, H. Production of short-chain-length/medium-chain-length polyhydroxyalkanoate (PHA) copolymer in the plastid of Arabidopsis thaliana using an engineered 3-ketoacyl-acyl carrier protein synthase III (2009), Biomacromolecules, 10, 686-690.
[BRENDA reference 702601] BRENDA reference 702601 
[Lee 2009a] Lee, J.Y.; Jeong, K.W.; Lee, J.U.; Kang, D.I.; Kim, Y. Novel E. coli beta-ketoacyl-acyl carrier protein synthase III inhibitors as targeted antibiotics (2009), Bioorg. Med. Chem., 17, 1506-1513.
[Singh 2009] Singh, A.K.; Zhang, Y.M.; Zhu, K.; Subramanian, C.; Li, Z.; Jayaswal, R.K.; Gatto, C.; Rock, C.O.; Wilkinson, B.J. FabH selectivity for anteiso branched-chain fatty acid precursors in low-temperature adaptation in Listeria monocytogenes (2009), FEMS Microbiol. Lett., 301, 188-192.
[Veyron-Churlet 2009] Veyron-Churlet, R.; Molle, V.; Taylor, R.C.; Brown, A.K.; Besra, G.S.; Zanella-Cleon, I.; Fuetterer, K.; Kremer, L. The Mycobacterium tuberculosis beta-ketoacyl-acyl carrier protein synthase III activity is inhibited by phosphorylation on a single threonine residue (2009), J. Biol. Chem., 284, 6414-6424.
[Lee 2009c] Lee, P.J.; Bhonsle, J.B.; Gaona, H.W.; Huddler, D.P.; Heady, T.N.; Kreishman-Deitrick, M.; Bhattacharjee, A.; McCalmont, W.F.; Gerena, L.; Lopez-Sanchez, M.; Roncal, N.E.; Hudson, T.H.; Johnson, J.D.; Prigge, S.T.; Waters, N.C. Targeting the fatty acid biosynthesis enzyme, beta-ketoacyl-acyl carrier protein synthase III (PfKASIII), in the identification of novel antimalarial agents (2009), J. Med. Chem., 52, 952-963.
[Wen 2009] Wen, L.; Chmielowski, J.N.; Bohn, K.C.; Huang, J.K.; Timsina, Y.N.; Kodali, P.; Pathak, A.K. Functional expression of Francisella tularensis FabH and FabI, potential antibacterial targets (2009), Protein Expr. Purif., 65, 83-91.
[Mueller 2012] Mueller, A.P.; Nomura, C.T. Mutations to the active site of 3-ketoacyl-ACP synthase III (FabH) increase polyhydroxyalkanoate biosynthesis in transgenic Escherichia coli (2012), J. Biosci. Bioeng., 113, 300-306.
[Gonzalez-Mellado 2010] Gonzalez-Mellado, D.; von Wettstein-Knowles, P.; Garces, R.; Martinez-Force, E. The role of beta-ketoacyl-acyl carrier protein synthase III in the condensation steps of fatty acid biosynthesis in sunflower (2010), Planta, 231, 1277-1289.
[Wang 2013] Wang, Y.; Ma, S. Recent advances in inhibitors of bacterial fatty acid synthesis type II (FASII) system enzymes as potential antibacterial agents (2013), ChemMedChem, 8, 1589-1608.
[Li 2014] Li, J.R.; Li, D.D.; Wang, R.R.; Sun, J.; Dong, J.J.; Du, Q.R.; Fang, F.; Zhang, W.M.; Zhu, H.L. Design and synthesis of thiazole derivatives as potent FabH inhibitors with antibacterial activity (2014), Eur. J. Med. Chem., 75, 438-447.
[Misra 2013] Misra, N.; Patra, M.; Panda, P.; Sukla, L.; Mishra, B. Homology modeling and docking studies of FabH (beta-ketoacyl-ACP synthase III) enzyme involved in type II fatty acid biosynthesis of Chlorella variabilis: a potential algal feedstock for biofuel production (2013), J. Biomol. Struct. Dyn., 31, 241-257.
[Ramamoorthy 2013] Ramamoorthy, D.; Turos, E.; Guida, W.C. Identification of a new binding site in E. coli FabH using molecular dynamics simulations: validation by computational alanine mutagenesis and docking studies (2013), J. Chem. Inf. Model., 53, 1138-1156.
[Mittal 2015] Mittal, A.; Johnson, M.E. Conformational diversity of bacterial FabH: implications for molecular recognition specificity (2015), J. Mol. Graph. Model., 55, 115-122.
[Shamim 2015] Shamim, A.; Abbasi, S.W.; Azam, S.S. Structural and dynamical aspects of Streptococcus gordonii FabH through molecular docking and MD simulations (2015), J. Mol. Graph. Model., 60, 180-196.
[Kuo 2014] Kuo, J.; Khosla, C. The initiation ketosynthase (FabH) is the sole rate-limiting enzyme of the fatty acid synthase of Synechococcus sp. PCC 7002 (2014), Metab. Eng., 22, 53-59.
[Nanson 2015] Nanson, J.D.; Himiari, Z.; Swarbrick, C.M.; Forwood, J.K. Structural characterisation of the beta-ketoacyl-acyl carrier protein synthases, FabF and FabH, of Yersinia pestis (2015), Sci. Rep., 5, 14797.
[Abugrain 2017] Abugrain, M.E.; Brumsted, C.J.; Osborn, A.R.; Philmus, B.; Mahmud, T. A highly promiscuous beta-ketoacyl-ACP synthase (KAS) III-like protein is involved in pactamycin biosynthesis (2017), ACS Chem. Biol., 12, 362-366 .
[Meng 2018] Meng, Q.; Liang, H.; Gao, H. Roles of multiple KASIII homologues of Shewanella oneidensis in initiation of fatty acid synthesis and in cerulenin resistance (2018), Biochim. Biophys. Acta, 1863, 1153-1163 .
[Zhang 2019] Zhang, D.; Zhang, F.; Liu, W. A KAS-III heterodimer in lipstatin biosynthesis nondecarboxylatively condenses C8 and C14 fatty acyl-CoA substrates by a variable mechanism during the establishment of a C22 aliphatic skeleton (2019), J. Am. Chem. Soc., 141, 3993-4001 .
[Cao 2016] Cao, W.; Ma, W.; Zhang, B.; Wang, X.; Chen, K.; Li, Y.; Ouyang, P. Improved pinocembrin production in Escherichia coli by engineering fatty acid synthesis (2016), J. Ind. Microbiol. Biotechnol., 43, 557-566 .
[Nofiani 2019] Nofiani, R.; Philmus, B.; Nindita, Y.; Mahmud, T. 3-Ketoacyl-ACP synthase (KAS) III homologues and their roles in natural product biosynthesis (2019), MedChemComm, 10, 1517-1530 .
[Lee 2018] Lee, W.C.; Jeong, M.C.; Lee, Y.; Kwak, C.; Lee, J.Y.; Kim, Y. Structure and substrate specificity of beta-ketoacyl-acyl carrier protein synthase III from Acinetobacter baumannii (2018), Mol. Microbiol., 108, 567-577 .
[Alhamadsheh 2007c] Alhamadsheh, M.; Musayev, F.; Komissarov, A.; Sachdeva, S.; Wright, H.; Scarsdale, N.; Florova, G.; Reynolds, K. Alkyl-CoA disulfides as inhibitors and mechanistic probes for FabH enzymes (2007), Chem. Biol., 14, 513-524 .